ELANE (Homo sapiens): relations recorded in Comparative Toxicogenomics Database
Pathway Commons computed the links between genes from records about chemicals. Many just mean that two genes share a chemical or a treatment in the cited papers.

ELANE catalyses a step that precedes the step catalysed by IL1B [PMID 10843967, 11919081].
ELANE changes the state of ATP5PF [PMID 10843967, 11919081, 15949477]; BCL2 [PMID 10843967, 11919081, 17136320]; BID [PMID 10843967, 11919081, 19464277, 23660334]; CASP3 [PMID 10843967, 11919081, 19464277, 23660334, 26884717]; EGFR; IL2 [PMID 10843967, 11919081, 22429591]; MMP2 [PMID 10843967, 11919081, 11929863, 17561096]; PARP1 [PMID 10843967, 11919081, 24100277]; PRNP [PMID 10843967, 11919081, 19697239]; PTK2 [PMID 10843967, 11919081, 16124896, 17888894, 19464277, 22440610 and 3 more]; TP53 [PMID 10843967, 11919081, 17136320, 22886373].
ELANE controls consumption of ethanol [PMID 10843967, 11919081].
ELANE controls expression of MUC5AC; TGFA.
ELANE controls production of reactive oxygen species [PMID 10843967, 11919081].
ELANE has its expression controlled by INS [PMID 28628672].
ELANE has its state changed by ESR1 [PMID 20079722, 25920576]; IGF1 [PMID 18755261, 25920576]; IL1B [PMID 20621171, 25920576]; IL6 [PMID 20621171, 25920576]; NR1H3 [PMID 20079722, 25920576]; NR1H4 [PMID 20079722, 25920576]; NR1I2 [PMID 20079722, 25920576]; NR1I3 [PMID 20079722, 25920576]; PPARG [PMID 20079722, 25920576]; TNF [PMID 20621171, 25920576]; VDR [PMID 20079722, 25920576].
ELANE is affected by 3-isobutyl-1-methyl-7H-xanthine [PMID 28628672]; Copper [PMID 23072509]; FREE Fe [PMID 20368581]; Iron [PMID 20368581]; N-formyl-L-methionyl-L-leucyl-L-phenylalanine [PMID 19686721, 21457779]; aripiprazole [PMID 31476115]; benzo[a]pyrene [PMID 27901495]; bisphenol A [PMID 28628672]; cisplatin [PMID 27594783]; cocaine [PMID 18438818]; cytochalasin B [PMID 19686721]; desferrioxamine B [PMID 11919081]; dexamethasone [PMID 28628672]; hydroquinone O-beta-D-glucopyranoside [PMID 17103032]; indometacin [PMID 28628672]; kojic acid [PMID 16595896]; lipid [PMID 25920576]; lipopolysaccharide [PMID 11302825]; lipoteichoic acid [PMID 11302825]; nitroglycerin [PMID 10884648]; ozone [PMID 31476115]; paraquat [PMID 34097952]; pirinixic acid [PMID 19686721]; reactive oxygen species [PMID 10843967, 11919081]; silicon dioxide [PMID 25895662].
ELANE is affected by sodium arsenite [PMID 20050688, 25879800]; thalidomide [PMID 11302825]; tobramycin [PMID 23072509]; valproic acid [PMID 29154799].